4-cumylphenol
Mus musculus, Comparative Toxicogenomics Database, MeSH C516284

4-cumylphenol affects the secretion of protein:
- Lep (PMID 31820560)

Effects on cell and tissue processes:
- 4-cumylphenol affects lipid metabolic process, in 3T3-L1 Cells, Adipocytes (PMID 31820560)
- [4-cumylphenol affects lipid metabolic process] which results in increased abundance of Lipids, in 3T3-L1 Cells, Adipocytes (PMID 31820560)
